Protein glycosylation: steps and enzymes across species (part 2 of 6)

Class: Protein modification. Curated in 151 organisms.

- Beta-1,4-galactosyltransferase 1 (EC 2.4.1.-, 2.4.1.38, 2.4.1.22, 2.4.1.90, 2.4.1.275), 4 proteins: D-glucose + UDP-alpha-D-galactose = lactose + UDP + H(+); an N-acetyl-beta-D-glucosaminyl derivative + UDP-alpha-D-galactose = a beta-D-galactosyl-(1->4)-N-acetyl-beta-D-glucosaminyl derivative + UDP + H(+); N-acetyl-D-glucosamine + UDP-alpha-D-galactose = beta-D-galactosyl-(1->4)-N-acetyl-D-glucosamine + UDP + H(+); a beta-D-GlcNAc-(1->3)-beta-D-Gal-(1->4)-beta-D-Glc-(1<->1)-Cer(d18:1(4E)) + UDP-alpha-D-galactose = a neolactoside nLc4Cer(d18:1(4E)) + UDP + H(+); a beta-D-glucosylceramide + UDP-alpha-D-galactose = a beta-D-galactosyl-(1->4)-beta-D-glucosyl-(1<->1)-ceramide + UDP + H(+); a neolactoside IV(3)-beta-GlcNAc-nLc4Cer + UDP-alpha-D-galactose = a neolactoside nLc6Cer + UDP + H(+); an N(4)-{beta-D-GlcNAc-(1->2)-alpha-D-Man-(1->3)-[beta-D-GlcNAc-(1->4)]-[beta-D-Gal-(1->4)-beta-D-GlcNAc-(1->2)-alpha-D-Man-(1->6)]-beta-D-Man-(1->4)-beta-D-GlcNAc-(1->4)-[alpha-L-Fuc-(1->6)]-beta-D-GlcNAc}-L-asparaginyl-[protein] + UDP-alpha-D-galactose = an N(4)-{beta-D-Gal-(1->4)-beta-D-GlcNAc-(1->2)-alpha-D-Man-(1->3)-[beta-D-GlcNAc-(1->4)]-[beta-D-Gal-(1->4)-beta-D-GlcNAc-(1->2)-alpha-D-Man-(1->6)]-beta-D-Man-(1->4)-beta-D-GlcNAc-(1->4)-[alpha-L-Fuc-(1->6)]-beta-D-GlcNAc}-L-asparaginyl-[protein] + UDP + H(+); an N(4)-{beta-D-GlcNAc-(1->2)-alpha-D-Man-(1->3)-[beta-D-Gal-(1->4)-beta-D-GlcNAc-(1->2)-alpha-D-Man-(1->6)]-beta-D-Man-(1->4)-beta-D-GlcNAc-(1->4)-[alpha-L-Fuc-(1->6)]-beta-D-GlcNAc}-L-asparaginyl-[protein] + UDP-alpha-D-galactose = an N(4)-{beta-D-Gal-(1->4)-beta-D-GlcNAc-(1->2)-alpha-D-Man-(1->3)-[beta-D-Gal-(1->4)-beta-D-GlcNAc-(1->2)-alpha-D-Man-(1->6)]-beta-D-Man-(1->4)-beta-D-GlcNAc-(1->4)-[alpha-L-Fuc-(1->6)]-beta-D-GlcNAc}-L-asparaginyl-[protein] + UDP + H(+); an N(4)-{beta-D-GlcNAc-(1->2)-alpha-D-Man-(1->3)-[beta-D-GlcNAc-(1->4)]-[beta-D-GlcNAc-(1->2)-alpha-D-Man-(1->6)]-beta-D-Man-(1->4)-beta-D-GlcNAc-(1->4)-[alpha-L-Fuc-(1->6)]-beta-D-GlcNAc}-L-asparaginyl-[protein] + UDP-alpha-D-galactose = an N(4)-{beta-D-Gal-(1->4)-beta-D-GlcNAc-(1->2)-alpha-D-Man-(1->3)-[beta-D-GlcNAc-(1->4)]-[beta-D-GlcNAc-(1->2)-alpha-D-Man-(1->6)]-beta-D-Man-(1->4)-beta-D-GlcNAc-(1->4)-[alpha-L-Fuc-(1->6)]-beta-D-GlcNAc}-L-asparaginyl-[protein] + UDP + H(+); an N(4)-{beta-D-GlcNAc-(1->2)-alpha-D-Man-(1->3)-[beta-D-GlcNAc-(1->2)-alpha-D-Man-(1->6)]-beta-D-Man-(1->4)-beta-D-GlcNAc-(1->4)-[alpha-L-Fuc-(1->6)]-beta-D-GlcNAc}-L-asparaginyl-[protein] + UDP-alpha-D-galactose = an N(4)-{beta-D-Gal-(1->4)-beta-D-GlcNAc-(1->2)-alpha-D-Man-(1->3)-[beta-D-GlcNAc-(1->2)-alpha-D-Man-(1->6)]-beta-D-Man-(1->4)-beta-D-GlcNAc-(1->4)-[alpha-L-Fuc-(1->6)]-beta-D-GlcNAc}-L-asparaginyl-[protein] + UDP + H(+); an N(4)-{beta-D-GlcNAc-(1->2)-alpha-D-Man-(1->3)-[beta-D-GlcNAc-(1->2)-alpha-D-Man-(1->6)]-beta-D-Man-(1->4)-beta-D-GlcNAc-(1->4)-[alpha-L-Fuc-(1->6)]-beta-D-GlcNAc}-L-asparaginyl-[protein] + UDP-alpha-D-galactose = an N(4)-{beta-D-GlcNAc-(1->2)-alpha-D-Man-(1->3)-[beta-D-Gal-(1->4)-beta-D-GlcNAc-(1->2)-alpha-D-Man-(1->6)]-beta-D-Man-(1->4)-beta-D-GlcNAc-(1->4)-[alpha-L-Fuc-(1->6)]-beta-D-GlcNAc}-L-asparaginyl-[protein] + UDP + H(+); N(4)-{beta-D-GlcNAc-(1->2)-alpha-D-Man-(1->3)-[beta-D-GlcNAc-(1->2)-alpha-D-Man-(1->6)]-beta-D-Man-(1->4)-beta-D-GlcNAc-(1->4)-beta-D-GlcNAc}-L-asparaginyl-[protein] + UDP-alpha-D-galactose = an N(4)-{beta-D-Gal-(1->4)-beta-D-GlcNAc-(1->2)-alpha-D-Man-(1->3)-[beta-D-GlcNAc-(1->2)-alpha-D-Man-(1->6)]-beta-D-Man-(1->4)-beta-D-GlcNAc-(1->4)-beta-D-GlcNAc}-L-asparaginyl-[protein] + UDP + H(+); an N(4)-{beta-D-GlcNAc-(1->2)-alpha-D-Man-(1->3)-[alpha-Neu5Ac-(2->6)-beta-D-Gal-(1->4)-beta-D-GlcNAc-(1->2)-alpha-D-Man-(1->6)]-beta-D-Man-(1->4)-beta-D-GlcNAc-(1->4)-[alpha-L-Fuc-(1->6)]-beta-D-GlcNAc}-L-asparaginyl-[protein] + UDP-alpha-D-galactose = an N(4)-{beta-D-Gal-(1->4)-beta-D-GlcNAc-(1->2)-alpha-D-Man-(1->3)-[alpha-Neu5Ac-(2->6)-beta-D-Gal-(1->4)-beta-D-GlcNAc-(1->2)-alpha-D-Man-(1->6)]-beta-D-Man-(1->4)-beta-D-GlcNAc-(1->4)-[alpha-L-Fuc-(1->6)]-beta-D-GlcNAc}-L-asparaginyl-[protein] + UDP + H(+); an N(4)-{beta-D-GlcNAc-(1->2)-alpha-D-Man-(1->3)-[alpha-Neu5Ac-(2->3)-beta-D-Gal-(1->4)-beta-D-GlcNAc-(1->2)-alpha-D-Man-(1->6)]-beta-D-Man-(1->4)-beta-D-GlcNAc-(1->4)-[alpha-L-Fuc-(1->6)]-beta-D-GlcNAc}-L-asparaginyl-[protein] + UDP-alpha-D-galactose = an N(4)-{beta-D-Gal-(1->4)-beta-D-GlcNAc-(1->2)-alpha-D-Man-(1->3)-[alpha-Neu5Ac-(2->3)-beta-D-Gal-(1->4)-beta-D-GlcNAc-(1->2)-alpha-D-Man-(1->6)]-beta-D-Man-(1->4)-beta-D-GlcNAc-(1->4)-[alpha-L-Fuc-(1->6)]-beta-D-GlcNAc}-L-asparaginyl-[protein] + UDP + H(+); an N(4)-{alpha-Neu5Ac-(2->3)-beta-D-Gal-(1->4)-beta-D-GlcNAc-(1->2)-alpha-D-Man-(1->3)-[beta-D-GlcNAc-(1->2)-alpha-D-Man-(1->6)]-beta-D-Man-(1->4)-beta-D-GlcNAc-(1->4)-[alpha-L-Fuc-(1->6)]-beta-D-GlcNAc}-L-asparaginyl-[protein] + UDP-alpha-D-galactose = an N(4)-{alpha-Neu5Ac-(2->3)-beta-D-Gal-(1->4)-beta-D-GlcNAc-(1->2)-alpha-D-Man-(1->3)-[beta-D-Gal-(1->4)-beta-D-GlcNAc-(1->2)-alpha-D-Man-(1->6)]-beta-D-Man-(1->4)-beta-D-GlcNAc-(1->4)-[alpha-L-Fuc-(1->6)]-beta-D-GlcNAc}-L-asparaginyl-[protein] + UDP + H(+); an N(4)-{beta-D-GlcNAc-(1->2)-alpha-D-Man-(1->3)-[beta-D-GlcNAc-(1->4)]-[alpha-Neu5Ac-(2->6)-beta-D-Gal-(1->4)-beta-D-GlcNAc-(1->2)-alpha-D-Man-(1->6)]-beta-D-Man-(1->4)-beta-D-GlcNAc-(1->4)-[alpha-L-Fuc-(1->6)]-beta-D-GlcNAc}-L-asparaginyl-[protein] + UDP-alpha-D-galactose = an N(4)-{beta-D-Gal-(1->4)-beta-D-GlcNAc-(1->2)-alpha-D-Man-(1->3)-[beta-D-GlcNAc-(1->4)]-[alpha-Neu5Ac-(2->6)-beta-D-Gal-(1->4)-beta-D-GlcNAc-(1->2)-alpha-D-Man-(1->6)]-beta-D-Man-(1->4)-beta-D-GlcNAc-(1->4)-[alpha-L-Fuc-(1->6)]-beta-D-GlcNAc}-L-asparaginyl-[protein] + UDP + H(+); an N(4)-{beta-D-GlcNAc-(1->2)-alpha-D-Man-(1->3)-[beta-D-GlcNAc-(1->4)]-[alpha-Neu5Ac-(2->3)-beta-D-Gal-(1->4)-beta-D-GlcNAc-(1->2)-alpha-D-Man-(1->6)]-beta-D-Man-(1->4)-beta-D-GlcNAc-(1->4)-[alpha-L-Fuc-(1->6)]-beta-D-GlcNAc}-L-asparaginyl-[protein] + UDP-alpha-D-galactose = an N(4)-{beta-D-Gal-(1->4)-beta-D-GlcNAc-(1->2)-alpha-D-Man-(1->3)-[beta-D-GlcNAc-(1->4)]-[alpha-Neu5Ac-(2->3)-beta-D-Gal-(1->4)-beta-D-GlcNAc-(1->2)-alpha-D-Man-(1->6)]-beta-D-Man-(1->4)-beta-D-GlcNAc-(1->4)-[alpha-L-Fuc-(1->6)]-beta-D-GlcNAc}-L-asparaginyl-[protein] + UDP + H(+); an N(4)-{alpha-Neu5Ac-(2->3)-beta-D-Gal-(1->4)-beta-D-GlcNAc-(1->2)-alpha-D-Man-(1->3)-[beta-D-GlcNAc-(1->4)]-[beta-D-GlcNAc-(1->2)-alpha-D-Man-(1->6)]-beta-D-Man-(1->4)-beta-D-GlcNAc-(1->4)-[alpha-L-Fuc-(1->6)]-beta-D-GlcNAc}-L-asparaginyl-[protein] + UDP-alpha-D-galactose = an N(4)-{alpha-Neu5Ac-(2->3)-beta-D-Gal-(1->4)-beta-D-GlcNAc-(1->2)-alpha-D-Man-(1->3)-[beta-D-GlcNAc-(1->4)]-[beta-D-Gal-(1->4)-beta-D-GlcNAc-(1->2)-alpha-D-Man-(1->6)]-beta-D-Man-(1->4)-beta-D-GlcNAc-(1->4)-[alpha-L-Fuc-(1->6)]-beta-D-GlcNAc}-L-asparaginyl-[protein] + UDP + H(+); N(4)-{beta-D-GlcNAc-(1->2)-alpha-D-Man-(1->3)-[alpha-D-Man-(1->3)-[alpha-D-Man-(1->6)]-alpha-D-Man-(1->6)]-beta-D-Man-(1->4)-beta-D-GlcNAc-(1->4)-beta-D-GlcNAc}-L-asparaginyl-[protein] + UDP-alpha-D-galactose = N(4)-{beta-D-Gal-(1->4)-beta-D-GlcNAc-(1->2)-alpha-D-Man-(1->3)-[alpha-D-Man-(1->3)-[alpha-D-Man-(1->6)]-alpha-D-Man-(1->6)]-beta-D-Man-(1->4)-beta-D-GlcNAc-(1->4)-beta-D-GlcNAc}-L-asparaginyl-[protein] + UDP + H(+); an N(4)-{beta-D-GlcNAc-(1->2)-alpha-D-Man-(1->3)-[beta-D-GlcNAc-(1->4)]-[alpha-Neu5Ac-(2->3)-beta-D-Gal-(1->4)-beta-D-GlcNAc-(1->2)-alpha-D-Man-(1->6)]-beta-D-Man-(1->4)-beta-D-GlcNAc-(1->4)-beta-D-GlcNAc}-L-asparaginyl-[protein] + UDP-alpha-D-galactose = an N(4)-{beta-D-Gal-(1->4)-beta-D-GlcNAc-(1->2)-alpha-D-Man-(1->3)-[beta-D-GlcNAc-(1->4)]-[alpha-Neu5Ac-(2->3)-beta-D-Gal-(1->4)-beta-D-GlcNAc-(1->2)-alpha-D-Man-(1->6)]-beta-D-Man-(1->4)-beta-D-GlcNAc-(1->4)-beta-D-GlcNAc}-L-asparaginyl-[protein] + UDP + H(+); an N(4)-{beta-D-GlcNAc-(1->2)-alpha-D-Man-(1->3)-[beta-D-GlcNAc-(1->4)]-[alpha-Neu5Ac-(2->6)-beta-D-Gal-(1->4)-beta-D-GlcNAc-(1->2)-alpha-D-Man-(1->6)]-beta-D-Man-(1->4)-beta-D-GlcNAc-(1->4)-beta-D-GlcNAc}-L-asparaginyl-[protein] + UDP-alpha-D-galactose = an N(4)-{beta-D-Gal-(1->4)-beta-D-GlcNAc-(1->2)-alpha-D-Man-(1->3)-[beta-D-GlcNAc-(1->4)]-[alpha-Neu5Ac-(2->6)-beta-D-Gal-(1->4)-beta-D-GlcNAc-(1->2)-alpha-D-Man-(1->6)]-beta-D-Man-(1->4)-beta-D-GlcNAc-(1->4)-beta-D-GlcNAc}-L-asparaginyl-[protein] + UDP + H(+); an N(4)-{alpha-Neu5Ac-(2->6)-beta-D-Gal-(1->4)-beta-D-GlcNAc-(1->2)-alpha-D-Man-(1->3)-[beta-D-GlcNAc-(1->4)]-[beta-D-GlcNAc-(1->2)-alpha-D-Man-(1->6)]-beta-D-Man-(1->4)-beta-D-GlcNAc-(1->4)-beta-D-GlcNAc}-L-asparaginyl-[protein] + UDP-alpha-D-galactose = an N(4)-{alpha-Neu5Ac-(2->6)-beta-D-Gal-(1->4)-beta-D-GlcNAc-(1->2)-alpha-D-Man-(1->3)-[beta-D-GlcNAc-(1->4)]-[beta-D-Gal-(1->4)-beta-D-GlcNAc-(1->2)-alpha-D-Man-(1->6)]-beta-D-Man-(1->4)-beta-D-GlcNAc-(1->4)-beta-D-GlcNAc}-L-asparaginyl-[protein] + UDP + H(+); an N(4)-{beta-D-Gal-(1->4)-beta-D-GlcNAc-(1->2)-alpha-D-Man-(1->3)-[beta-D-GlcNAc-(1->4)]-[beta-D-GlcNAc-(1->2)-alpha-D-Man-(1->6)]-beta-D-Man-(1->4)-beta-D-GlcNAc-(1->4)-beta-D-GlcNAc}-L-asparaginyl-[protein] + UDP-alpha-D-galactose = an N(4)-{beta-D-Gal-(1->4)-beta-D-GlcNAc-(1->2)-alpha-D-Man-(1->3)-[beta-D-GlcNAc-(1->4)]-[beta-D-Gal-(1->4)-beta-D-GlcNAc-(1->2)-alpha-D-Man-(1->6)]-beta-D-Man-(1->4)-beta-D-GlcNAc-(1->4)-beta-D-GlcNAc}-L-asparaginyl-[protein] + UDP + H(+); an N(4)-{alpha-Neu5Ac-(2->3)-beta-D-Gal-(1->4)-beta-D-GlcNAc-(1->2)-alpha-D-Man-(1->3)-[beta-D-GlcNAc-(1->4)]-[beta-D-GlcNAc-(1->2)-alpha-D-Man-(1->6)]-beta-D-Man-(1->4)-beta-D-GlcNAc-(1->4)-beta-D-GlcNAc}-L-asparaginyl-[protein] + UDP-alpha-D-galactose = an N(4)-{alpha-Neu5Ac-(2->3)-beta-D-Gal-(1->4)-beta-D-GlcNAc-(1->2)-alpha-D-Man-(1->3)-[beta-D-GlcNAc-(1->4)]-[beta-D-Gal-(1->4)-beta-D-GlcNAc-(1->2)-alpha-D-Man-(1->6)]-beta-D-Man-(1->4)-beta-D-GlcNAc-(1->4)-beta-D-GlcNAc}-L-asparaginyl-[protein] + UDP + H(+); an N(4)-{beta-D-GlcNAc-(1->2)-alpha-D-Man-(1->3)-[alpha-D-Man-(1->6)]-beta-D-Man-(1->4)-beta-D-GlcNAc-(1->4)-beta-D-GlcNAc}-L-asparaginyl-[protein] + UDP-alpha-D-galactose = an N(4)-{beta-D-Gal-(1->4)-beta-D-GlcNAc-(1->2)-alpha-D-Man-(1->3)-[alpha-D-Man-(1->6)]-beta-D-Man-(1->4)-beta-D-GlcNAc-(1->4)-beta-D-GlcNAc}-L-asparaginyl-[protein] + UDP + H(+); N(4)-{beta-D-GlcNAc-(1->2)-alpha-D-Man-(1->3)-[beta-D-GlcNAc-(1->2)-alpha-D-Man-(1->6)]-beta-D-Man-(1->4)-beta-D-GlcNAc-(1->4)-beta-D-GlcNAc}-L-asparaginyl-[protein] + UDP-alpha-D-galactose = an N(4)-{beta-D-GlcNAc-(1->2)-alpha-D-Man-(1->3)-[beta-D-Gal-(1->4)-beta-D-GlcNAc-(1->2)-alpha-D-Man-(1->6)]-beta-D-Man-(1->4)-beta-D-GlcNAc-(1->4)-beta-D-GlcNAc}-L-asparaginyl-[protein] + UDP + H(+); an N(4)-{beta-D-GlcNAc-(1->2)-alpha-D-Man-(1->3)-[beta-D-Gal-(1->4)-beta-D-GlcNAc-(1->2)-alpha-D-Man-(1->6)]-beta-D-Man-(1->4)-beta-D-GlcNAc-(1->4)-beta-D-GlcNAc}-L-asparaginyl-[protein] + UDP-alpha-D-galactose = an N(4)-{beta-D-Gal-(1->4)-beta-D-GlcNAc-(1->2)-alpha-D-Man-(1->3)-[beta-D-Gal-(1->4)-beta-D-GlcNAc-(1->2)-alpha-D-Man-(1->6)]-beta-D-Man-(1->4)-beta-D-GlcNAc-(1->4)-beta-D-GlcNAc}-L-asparaginyl-[protein] + UDP + H(+)
- Beta-1,4-galactosyltransferase 4 (EC 2.4.1.-, 2.4.1.275, 2.4.1.90), 4 proteins: N-acetyl-D-glucosamine + UDP-alpha-D-galactose = beta-D-galactosyl-(1->4)-N-acetyl-D-glucosamine + UDP + H(+); a beta-D-GlcNAc-(1->3)-beta-D-Gal-(1->4)-beta-D-Glc-(1<->1)-Cer(d18:1(4E)) + UDP-alpha-D-galactose = a neolactoside nLc4Cer(d18:1(4E)) + UDP + H(+); 3-O-{beta-D-galactosyl-(1->3)-[6-O-sulfo-N-acetyl-beta-D-glucosaminyl-(1->6)]-N-acetyl-alpha-D-galactosaminyl}-L-seryl-[protein] + UDP-alpha-D-galactose = 3-O-{beta-D-galactosyl-(1->3)-[beta-D-galactosyl-(1->4)-6-O-sulfo-N-acetyl-beta-D-glucosaminyl-(1->6)]-N-acetyl-alpha-D-galactosaminyl}-L-seryl-[protein] + UDP + H(+); 3-O-{beta-D-galactosyl-(1->3)-[6-O-sulfo-N-acetyl-beta-D-glucosaminyl-(1->6)]-N-acetyl-alpha-D-galactosaminyl}-L-threonyl-[protein] + UDP-alpha-D-galactose = 3-O-{beta-D-galactosyl-(1->3)-[beta-D-galactosyl-(1->4)-6-O-sulfo-N-acetyl-beta-D-glucosaminyl-(1->6)]-N-acetyl-alpha-D-galactosaminyl}-L-threonyl-[protein] + UDP + H(+); an N(4)-{6-O-sulfo-beta-D-GlcNAc-(1->2)-alpha-D-Man-(1->3)-[beta-D-GlcNAc-(1->2)-alpha-D-Man-(1->6)]-beta-D-Man-(1->4)-beta-D-GlcNAc-(1->4)-beta-D-GlcNAc}-L--asparaginyl-[protein] + 2 UDP-alpha-D-galactose = an N(4)-{beta-D-Gal-(1->4)-6-O-sulfo-beta-D-GlcNAc-(1->2)-alpha-D-Man-(1->3)-[beta-D-Gal-(1->4)-beta-D-GlcNAc-(1->2)-alpha-D-Man-(1->6)]-beta-D-Man-(1->4)-beta-D-GlcNAc-(1->4)-beta-D-GlcNAc}-L-asparaginyl-[protein] + 2 UDP + 2 H(+)
- Beta-1,4-galactosyltransferase 5 (EC 2.4.1.-, 2.4.1.274), 4 proteins: a beta-D-glucosyl-(1<->1')-N-acylsphing-4-enine + UDP-alpha-D-galactose = a beta-D-Gal-(1->4)-beta-D-Glc-(1<->1)-Cer(d18:1(4E)) + UDP + H(+)
- Dolichol kinase (EC 2.7.1.108), 4 proteins: a di-trans,poly-cis-dolichol + CTP = a di-trans,poly-cis-dolichyl phosphate + CDP + H(+)
- 3-galactosyl-N-acetylglucosaminide 4-alpha-L-fucosyltransferase FUT3 (EC 2.4.1.65, 2.4.1.152, 2.4.1.-), 4 proteins: a beta-D-galactosyl-(1->3)-N-acetyl-beta-D-glucosaminyl derivative + GDP-beta-L-fucose = a beta-D-galactosyl-(1->3)-[alpha-L-fucosyl-(1->4)]-N-acetyl-beta-D-glucosaminyl derivative + GDP + H(+); an N-acetyl-alpha-neuraminyl-(2->3)-beta-D-galactosyl-(1->4)-N-acetyl-beta-D-glucosaminyl derivative + GDP-beta-L-fucose = an alpha-Neu5Ac-(2->3)-beta-D-Gal-(1->4)-[alpha-L-Fuc-(1->3)]-beta-D-GlcNAc derivative + GDP + H(+); a beta-D-galactosyl-(1->4)-N-acetyl-beta-D-glucosaminyl derivative + GDP-beta-L-fucose = a beta-D-galactosyl-(1->4)-[alpha-L-fucosyl-(1->3)]-N-acetyl-beta-D-glucosaminyl derivative + GDP + H(+); an alpha-Neu5Ac-(2->3)-beta-D-Gal-(1->4)-beta-D-GlcNAc-(1->3)-beta-D-Gal-(1->4)-[alpha-L-Fuc-(1->3)]-beta-D-GlcNAc derivative + GDP-beta-L-fucose = an alpha-Neu5Ac-(2->3)-beta-D-Gal-(1->4)-[alpha-L-Fuc-(1->3)]-beta-D-GlcNAc-(1->3)-beta-D-Gal-(1->4)-[alpha-L-Fuc-(1->3)]-beta-D-GlcNAc derivative + GDP + H(+); Lc4Cer + GDP-beta-L-fucose = a lactoside III(4)-a-Fuc-Lc4Cer + GDP + H(+); a beta-D-Gal-(1->3)-beta-D-GlcNAc-(1->3)-beta-D-Gal-(1->4)-beta-D-Glc-(1<->1')-Cer(d18:1(4E)) + GDP-beta-L-fucose = a III(4)-a-Fuc-Lc4Cer(d18:1(4E)) + GDP + H(+); N-acetyl-alpha-neuraminosyl-(2->3)-beta-D-galactosyl-(1->3)-[N-acetyl-alpha-neuraminosyl-(2->6)]-N-acetyl-beta-D-glucosaminyl-(1->3)-beta-D-galactosyl-(1->4)-beta-D-glucosyl-(1<->1')-N-acyl-sphing-4-enine + GDP-beta-L-fucose = N-acetyl-alpha-neuraminosyl-(2->3)-beta-D-galactosyl-(1->3)-alpha-L-fucosyl-(1->4)-[N-acetyl-alpha-neuraminosyl-(2->6)-N-acetyl-beta-D-glucosaminyl-(1->3)]-beta-D-galactosyl-(1->4)-beta-D-glucosyl-(1<->1')-N-acyl-sphing-4-enine + GDP + H(+); N-acetyl-alpha-neuraminosyl-(2->3)-beta-D-galactosyl-(1->3)-N-acetyl-beta-D-glucosaminyl-(1->3)-beta-D-galactosyl-(1->4)-beta-D-glucosyl-(1<->1')-N-acyl-sphing-4-enine + GDP-beta-L-fucose = N-acetyl-alpha-neuraminosyl-(2->3)-beta-D-galactosyl-(1->3)-alpha-L-fucosyl-(1->4)-[N-acetyl-beta-D-glucosaminyl-(1->3)]-beta-D-galactosyl-(1->4)-beta-D-glucosyl-(1<->1')-N-acyl-sphing-4-enine + GDP + H(+); beta-D-galactosyl-(1->3)-N-acetyl-D-glucosamine + GDP-beta-L-fucose = beta-D-galactosyl-(1->3)-[alpha-L-fucosyl-(1->4)]-N-acetyl-D-glucosamine + GDP + H(+); alpha-L-Fuc-(1->2)-beta-D-Gal-(1->3)-D-GlcNAc + GDP-beta-L-fucose = alpha-L-Fuc-(1->2)-beta-D-Gal-(1->3)-[alpha-L-Fuc-(1->4)]-D-GlcNAc + GDP + H(+); alpha-L-Fuc-(1->2)-beta-D-Gal-(1->4)-D-GlcNAc + GDP-beta-L-fucose = alpha-L-Fuc-(1->2)-beta-D-Gal-(1->4)-[alpha-L-Fuc-(1->3)]-D-GlcNAc + GDP + H(+); beta-D-galactosyl-(1->4)-N-acetyl-D-glucosamine + GDP-beta-L-fucose = beta-D-galactosyl-(1->4)-[alpha-L-fucosyl-(1->3)]-N-acetyl-D-glucosamine + GDP + H(+); lactose + GDP-beta-L-fucose = beta-D-galactosyl-(1->4)-[alpha-L-fucosyl-(1->3)]-D-glucose + GDP + H(+); an alpha-Neu5Ac-(2->3)-beta-D-Gal-(1->3)-D-GlcNAc derivative + GDP-beta-L-fucose = an alpha-Neu5Ac-(2->3)-beta-D-Gal-(1->3)-[alpha-L-Fuc-(1->4)]-beta-D-GlcNAc derivative + GDP + H(+)
- 4-galactosyl-N-acetylglucosaminide 3-alpha-L-fucosyltransferase FUT6 (EC 2.4.1.152), 4 proteins: a beta-D-galactosyl-(1->4)-N-acetyl-beta-D-glucosaminyl derivative + GDP-beta-L-fucose = a beta-D-galactosyl-(1->4)-[alpha-L-fucosyl-(1->3)]-N-acetyl-beta-D-glucosaminyl derivative + GDP + H(+); an N-acetyl-alpha-neuraminyl-(2->3)-beta-D-galactosyl-(1->4)-N-acetyl-beta-D-glucosaminyl derivative + GDP-beta-L-fucose = an alpha-Neu5Ac-(2->3)-beta-D-Gal-(1->4)-[alpha-L-Fuc-(1->3)]-beta-D-GlcNAc derivative + GDP + H(+); an alpha-Neu5Ac-(2->3)-beta-D-Gal-(1->4)-beta-D-GlcNAc-(1->3)-beta-D-Gal-(1->4)-[alpha-L-Fuc-(1->3)]-beta-D-GlcNAc derivative + GDP-beta-L-fucose = an alpha-Neu5Ac-(2->3)-beta-D-Gal-(1->4)-[alpha-L-Fuc-(1->3)]-beta-D-GlcNAc-(1->3)-beta-D-Gal-(1->4)-[alpha-L-Fuc-(1->3)]-beta-D-GlcNAc derivative + GDP + H(+); a neolactoside nLc6Cer + GDP-beta-L-fucose = beta-D-Gal-(1->4)-[alpha-L-Fuc-(1->3)]-beta-D-GlcNAc-(1->3)-beta-D-Gal-(1->4)-beta-D-GlcNAc-(1->3)-beta-D-Gal-(1->4)-beta-D-Glc-(1<->1')-Cer + GDP + H(+); a neolactoside nLc6Cer + GDP-beta-L-fucose = beta-D-galactosyl-(1->4)-N-acetyl-beta-D-glucosaminyl-(1->3)-beta-D-galactosyl-(1->4)-[alpha-L-fucosyl-(1->3)]-N-acetyl-beta-D-glucosaminyl-(1->3)-beta-D-galactosyl-(1->4)-beta-D-glucosyl-(1<->1')-ceramide + GDP + H(+); a neolactoside VI(3)-alpha-NeuNAc-nLc6Cer + GDP-beta-L-fucose = a neolactoside VI(3)-alpha-NeuAc,V(3)-alphaFuc-nLc6Cer + GDP + H(+); beta-D-galactosyl-(1->4)-N-acetyl-D-glucosamine + GDP-beta-L-fucose = beta-D-galactosyl-(1->4)-[alpha-L-fucosyl-(1->3)]-N-acetyl-D-glucosamine + GDP + H(+); N-acetyl-alpha-neuraminosyl-(2->3)-beta-D-galactosyl-(1->4)-N-acetyl-beta-D-glucosamine + GDP-beta-L-fucose = N-acetyl-alpha-neuraminosyl-(2->3)-beta-D-galactosyl-(1->4)-[alpha-L-fucosyl-(1->3)]-N-acetyl-beta-D-glucosamine + GDP + H(+); lactose + GDP-beta-L-fucose = beta-D-galactosyl-(1->4)-[alpha-L-fucosyl-(1->3)]-D-glucose + GDP + H(+); alpha-L-Fuc-(1->2)-beta-D-Gal-(1->4)-D-Glc + GDP-beta-L-fucose = alpha-L-Fuc-(1->2)-beta-D-Gal-(1->4)-[alpha-L-Fuc-(1->3)]-D-Glc + GDP + H(+); a beta-D-galactosyl-(1->4)-N-acetyl-beta-D-6-sulfooxy-glucosaminyl derivative + GDP-beta-L-fucose = a beta-D-galactosyl-(1->4)-[alpha-L-fucosyl-(1->3)]-N-acetyl-beta-D-6-sulfooxy-glucosaminyl derivative + GDP + H(+)
- Polypeptide N-acetylgalactosaminyltransferase 11 (EC 2.4.1.41), 4 proteins: L-seryl-[protein] + UDP-N-acetyl-alpha-D-galactosamine = a 3-O-[N-acetyl-alpha-D-galactosaminyl]-L-seryl-[protein] + UDP + H(+); L-threonyl-[protein] + UDP-N-acetyl-alpha-D-galactosamine = a 3-O-[N-acetyl-alpha-D-galactosaminyl]-L-threonyl-[protein] + UDP + H(+)
- Xylosyl- and glucuronyltransferase LARGE1 (EC 2.4.-.-, 2.4.2.-, 2.4.1.-), 4 proteins: 3-O-[beta-D-GlcA-(1->3)-beta-D-Xyl-(1->4)-Rib-ol-P-Rib-ol-P-3-beta-D-GalNAc-(1->3)-beta-D-GlcNAc-(1->4)-(O-6-P-alpha-D-Man)]-Thr-[protein] + UDP-alpha-D-xylose = 3-O-[alpha-D-Xyl-(1->3)-beta-D-GlcA-(1->4)-beta-D-Xyl-(1->4)-Rib-ol-P-Rib-ol-P-3-beta-D-GalNAc-(1->3)-beta-D-GlcNAc-(1->4)-(O-6-P-alpha-D-Man)]-Thr-[protein] + UDP + H(+); 3-O-{(1->[3)-alpha-D-Xyl-(1->3)-beta-D-GlcA-(1->](n)-4)-beta-D-Xyl-(1->4)-Rib-ol-P-Rib-ol-P-3-beta-D-GalNAc-(1->3)-beta-D-GlcNAc-(1->4)-O-6-P-alpha-D-Man}-L-Thr-[protein] + UDP-alpha-D-glucuronate = 3-O-{beta-D-GlcA-(1->[3)-alpha-D-Xyl-(1->3)-beta-D-GlcA-(1->](n)-4)-beta-D-Xyl-(1->4)-Rib-ol-P-Rib-ol-P-3-beta-D-GalNAc-(1->3)-beta-D-GlcNAc-(1->4)-O-6-P-alpha-D-Man}-L-Thr-[protein] + UDP + H(+); 3-O-{beta-D-GlcA-(1->[3)-alpha-D-Xyl-(1->3)-beta-D-GlcA-(1->](n)-4)-beta-D-Xyl-(1->4)-Rib-ol-P-Rib-ol-P-3-beta-D-GalNAc-(1->3)-beta-D-GlcNAc-(1->4)-O-6-P-alpha-D-Man}-L-Thr-[protein] + UDP-alpha-D-xylose = 3-O-{(1->[3)-alpha-D-Xyl-(1->3)-beta-D-GlcA-(1->](n+1)-4)-beta-D-Xyl-(1->4)-Rib-ol-P-Rib-ol-P-3-beta-D-GalNAc-(1->3)-beta-D-GlcNAc-(1->4)-O-6-P-alpha-D-Man}-L-Thr-[protein] + UDP + H(+)
- Mannosyl-oligosaccharide 1,2-alpha-mannosidase IA (EC 3.2.1.113), 4 proteins: N(4)-(alpha-D-Man-(1->2)-alpha-D-Man-(1->2)-alpha-D-Man-(1->3)-[alpha-D-Man-(1->2)-alpha-D-Man-(1->3)-[alpha-D-Man-(1->2)-alpha-D-Man-(1->6)]-alpha-D-Man-(1->6)]-beta-D-Man-(1->4)-beta-D-GlcNAc-(1->4)-beta-D-GlcNAc)-L-asparaginyl-[protein] (N-glucan mannose isomer 9A1,2,3B1,2,3) + 4 H2O = N(4)-(alpha-D-Man-(1->3)-[alpha-D-Man-(1->3)-[alpha-D-Man-(1->6)]-alpha-D-Man-(1->6)]-beta-D-Man-(1->4)-beta-D-GlcNAc-(1->4)-beta-D-GlcNAc)-L-asparaginyl-[protein] (N-glucan mannose isomer 5A1,2) + 4 beta-D-mannose; N(4)-(alpha-D-Man-(1->2)-alpha-D-Man-(1->2)-alpha-D-Man-(1->3)-[alpha-D-Man-(1->3)-[alpha-D-Man-(1->2)-alpha-D-Man-(1->6)]-alpha-D-Man-(1->6)]-beta-D-Man-(1->4)-beta-D-GlcNAc-(1->4)-beta-D-GlcNAc)-L-asparaginyl-[protein] (N-glucan mannose isomer 8A1,2,3B1,3) + 3 H2O = N(4)-(alpha-D-Man-(1->3)-[alpha-D-Man-(1->3)-[alpha-D-Man-(1->6)]-alpha-D-Man-(1->6)]-beta-D-Man-(1->4)-beta-D-GlcNAc-(1->4)-beta-D-GlcNAc)-L-asparaginyl-[protein] (N-glucan mannose isomer 5A1,2) + 3 beta-D-mannose
- Endoplasmic reticulum mannosyl-oligosaccharide 1,2-alpha-mannosidase (EC 3.2.1.113), 4 proteins: N(4)-(alpha-D-Man-(1->2)-alpha-D-Man-(1->2)-alpha-D-Man-(1->3)-[alpha-D-Man-(1->2)-alpha-D-Man-(1->3)-[alpha-D-Man-(1->2)-alpha-D-Man-(1->6)]-alpha-D-Man-(1->6)]-beta-D-Man-(1->4)-beta-D-GlcNAc-(1->4)-beta-D-GlcNAc)-L-asparaginyl-[protein] (N-glucan mannose isomer 9A1,2,3B1,2,3) + 4 H2O = N(4)-(alpha-D-Man-(1->3)-[alpha-D-Man-(1->3)-[alpha-D-Man-(1->6)]-alpha-D-Man-(1->6)]-beta-D-Man-(1->4)-beta-D-GlcNAc-(1->4)-beta-D-GlcNAc)-L-asparaginyl-[protein] (N-glucan mannose isomer 5A1,2) + 4 beta-D-mannose; N(4)-(alpha-D-Man-(1->2)-alpha-D-Man-(1->2)-alpha-D-Man-(1->3)-[alpha-D-Man-(1->3)-[alpha-D-Man-(1->2)-alpha-D-Man-(1->6)]-alpha-D-Man-(1->6)]-beta-D-Man-(1->4)-beta-D-GlcNAc-(1->4)-beta-D-GlcNAc)-L-asparaginyl-[protein] (N-glucan mannose isomer 8A1,2,3B1,3) + 3 H2O = N(4)-(alpha-D-Man-(1->3)-[alpha-D-Man-(1->3)-[alpha-D-Man-(1->6)]-alpha-D-Man-(1->6)]-beta-D-Man-(1->4)-beta-D-GlcNAc-(1->4)-beta-D-GlcNAc)-L-asparaginyl-[protein] (N-glucan mannose isomer 5A1,2) + 3 beta-D-mannose
- Alpha-1,6-mannosylglycoprotein 6-beta-N-acetylglucosaminyltransferase A (EC 2.4.1.155), 4 proteins: N(4)-{beta-D-GlcNAc-(1->2)-[beta-D-GlcNAc-(1->4)]-alpha-D-Man-(1->3)-[beta-D-GlcNAc-(1->2)-alpha-D-Man-(1->6)]-beta-D-Man-(1->4)-beta-D-GlcNAc-(1->4)-beta-D-GlcNAc}-L-asparaginyl-[protein] + UDP-N-acetyl-alpha-D-glucosamine = N(4)-{beta-D-GlcNAc-(1->2)-[beta-D-GlcNAc-(1->4)]-alpha-D-Man-(1->3)-[beta-D-GlcNAc-(1->2)-[beta-D-GlcNAc-(1->6)]-alpha-D-Man-(1->6)]-beta-D-Man-(1->4)-beta-D-GlcNAc-(1->4)-beta-D-GlcNAc}-L-asparaginyl-[protein] + UDP + H(+)
- Protein O-glucosyltransferase 1 (EC 2.4.1.376, 2.4.2.63), 4 proteins: L-seryl-[EGF-like domain protein] + UDP-alpha-D-xylose = 3-O-(beta-D-xylosyl)-L-seryl-[EGF-like domain protein] + UDP + H(+); L-seryl-[EGF-like domain protein] + UDP-alpha-D-glucose = 3-O-(beta-D-glucosyl)-L-seryl-[EGF-like domain protein] + UDP + H(+)
- Protein O-mannosyl-transferase 1 (EC 2.4.1.109), 4 proteins: a di-trans,poly-cis-dolichyl beta-D-mannosyl phosphate + L-seryl-[protein] = 3-O-(alpha-D-mannosyl)-L-seryl-[protein] + a di-trans,poly-cis-dolichyl phosphate + H(+); a di-trans,poly-cis-dolichyl beta-D-mannosyl phosphate + L-threonyl-[protein] = 3-O-(alpha-D-mannosyl)-L-threonyl-[protein] + a di-trans,poly-cis-dolichyl phosphate + H(+)
- CMP-N-acetylneuraminate-beta-1,4-galactoside alpha-2,3-sialyltransferase (EC 2.4.3.6), 4 proteins: a beta-D-galactosyl-(1->4)-N-acetyl-beta-D-glucosaminyl derivative + CMP-N-acetyl-beta-neuraminate = an N-acetyl-alpha-neuraminyl-(2->3)-beta-D-galactosyl-(1->4)-N-acetyl-beta-D-glucosaminyl derivative + CMP + H(+)
- Alpha-2,8-sialyltransferase 8B (EC 2.4.3.-), 4 proteins: [N-acetyl-alpha-D-neuraminosyl-(2->8)](n) + CMP-N-acetyl-beta-neuraminate = [N-acetyl-alpha-D-neuraminosyl-(2->8)](n+1) + CMP + H(+)
- Alpha-(1,3)-fucosyltransferase 4 (EC 2.4.1.152), 4 proteins: a beta-D-galactosyl-(1->4)-N-acetyl-beta-D-glucosaminyl derivative + GDP-beta-L-fucose = a beta-D-galactosyl-(1->4)-[alpha-L-fucosyl-(1->3)]-N-acetyl-beta-D-glucosaminyl derivative + GDP + H(+); an N-acetyl-alpha-neuraminyl-(2->3)-beta-D-galactosyl-(1->4)-N-acetyl-beta-D-glucosaminyl derivative + GDP-beta-L-fucose = an alpha-Neu5Ac-(2->3)-beta-D-Gal-(1->4)-[alpha-L-Fuc-(1->3)]-beta-D-GlcNAc derivative + GDP + H(+); an alpha-Neu5Ac-(2->3)-beta-D-Gal-(1->4)-beta-D-GlcNAc-(1->3)-beta-D-Gal-(1->4)-beta-D-GlcNAc derivative + GDP-beta-L-fucose = an alpha-Neu5Ac-(2->3)-beta-D-Gal-(1->4)-beta-D-GlcNAc-(1->3)-beta-D-Gal-(1->4)-[alpha-L-Fuc-(1->3)]-beta-D-GlcNAc derivative + GDP + H(+); an alpha-Neu5Ac-(2->3)-beta-D-Gal-(1->4)-beta-D-GlcNAc6S derivative + GDP-beta-L-fucose = an alpha-Neu5Ac-(2->3)-beta-D-Gal-(1->4)-[alpha-L-Fuc-(1->3)]-beta-D-GlcNAc6S derivative + GDP + H(+)
- Dolichol-phosphate mannosyltransferase (EC 2.4.1.83), 4 proteins: a di-trans,poly-cis-dolichyl phosphate + GDP-alpha-D-mannose = a di-trans,poly-cis-dolichyl beta-D-mannosyl phosphate + GDP
- Dolichyl-phosphate-mannose--protein mannosyltransferase 4 (EC 2.4.1.109), 4 proteins: a di-trans,poly-cis-dolichyl beta-D-mannosyl phosphate + L-seryl-[protein] = 3-O-(alpha-D-mannosyl)-L-seryl-[protein] + a di-trans,poly-cis-dolichyl phosphate + H(+); a di-trans,poly-cis-dolichyl beta-D-mannosyl phosphate + L-threonyl-[protein] = 3-O-(alpha-D-mannosyl)-L-threonyl-[protein] + a di-trans,poly-cis-dolichyl phosphate + H(+)
- Guanosine-diphosphatase (EC 3.6.1.42), 4 proteins: GDP + H2O = GMP + phosphate + H(+)
- Polyprenal reductase (EC 1.3.1.94), 4 proteins: a di-trans,poly-cis-dolichal + NADP(+) = a di-trans,poly-cis-polyprenal + NADPH + H(+)
- Xylosyl- and glucuronyltransferase LARGE2s (EC 2.4.-.-, 2.4.2.-, 2.4.1.-), 4 proteins: 3-O-[beta-D-GlcA-(1->3)-beta-D-Xyl-(1->4)-Rib-ol-P-Rib-ol-P-3-beta-D-GalNAc-(1->3)-beta-D-GlcNAc-(1->4)-(O-6-P-alpha-D-Man)]-Thr-[protein] + UDP-alpha-D-xylose = 3-O-[alpha-D-Xyl-(1->3)-beta-D-GlcA-(1->4)-beta-D-Xyl-(1->4)-Rib-ol-P-Rib-ol-P-3-beta-D-GalNAc-(1->3)-beta-D-GlcNAc-(1->4)-(O-6-P-alpha-D-Man)]-Thr-[protein] + UDP + H(+); 3-O-{(1->[3)-alpha-D-Xyl-(1->3)-beta-D-GlcA-(1->](n)-4)-beta-D-Xyl-(1->4)-Rib-ol-P-Rib-ol-P-3-beta-D-GalNAc-(1->3)-beta-D-GlcNAc-(1->4)-O-6-P-alpha-D-Man}-L-Thr-[protein] + UDP-alpha-D-glucuronate = 3-O-{beta-D-GlcA-(1->[3)-alpha-D-Xyl-(1->3)-beta-D-GlcA-(1->](n)-4)-beta-D-Xyl-(1->4)-Rib-ol-P-Rib-ol-P-3-beta-D-GalNAc-(1->3)-beta-D-GlcNAc-(1->4)-O-6-P-alpha-D-Man}-L-Thr-[protein] + UDP + H(+); 3-O-{beta-D-GlcA-(1->[3)-alpha-D-Xyl-(1->3)-beta-D-GlcA-(1->](n)-4)-beta-D-Xyl-(1->4)-Rib-ol-P-Rib-ol-P-3-beta-D-GalNAc-(1->3)-beta-D-GlcNAc-(1->4)-O-6-P-alpha-D-Man}-L-Thr-[protein] + UDP-alpha-D-xylose = 3-O-{(1->[3)-alpha-D-Xyl-(1->3)-beta-D-GlcA-(1->](n+1)-4)-beta-D-Xyl-(1->4)-Rib-ol-P-Rib-ol-P-3-beta-D-GalNAc-(1->3)-beta-D-GlcNAc-(1->4)-O-6-P-alpha-D-Man}-L-Thr-[protein] + UDP + H(+)
- GDP-fucose protein O-fucosyltransferase 3 (EC 2.4.1.221), 4 proteins: L-threonyl-[protein] + GDP-beta-L-fucose = 3-O-(alpha-L-fucosyl)-L-threonyl-[protein] + GDP + H(+); L-seryl-[protein] + GDP-beta-L-fucose = 3-O-(alpha-L-fucosyl)-L-seryl-[protein] + GDP + H(+)
- Beta-1,3-galactosyl-O-glycosyl-glycoprotein beta-1,6-N-acetylglucosaminyltransferase (EC 2.4.1.102, 2.4.1.148, 2.4.1.150), 4 proteins: a 3-O-[beta-D-galactosyl-(1->3)-N-acetyl-alpha-D-galactosaminyl]-L-seryl-[protein] + UDP-N-acetyl-alpha-D-glucosamine = 3-O-{beta-D-galactosyl-(1->3)-[N-acetyl-beta-D-glucosaminyl-(1->6)]-N-acetyl-alpha-D-galactosaminyl}-L-seryl-[protein] + UDP + H(+); a 3-O-[beta-D-galactosyl-(1->3)-N-acetyl-alpha-D-galactosaminyl]-L-threonyl-[protein] + UDP-N-acetyl-alpha-D-glucosamine = a 3-O-{beta-D-galactosyl-(1->3)-[N-acetyl-beta-D-glucosaminyl-(1->6)]-N-acetyl-alpha-D-galactosaminyl}-L-threonyl-[protein] + UDP + H(+); a beta-D-Gal-(1->4)-beta-D-GlcNAc-(1->3)-beta-D-Gal-(1->4)-beta-D-GlcNAc derivative + UDP-N-acetyl-alpha-D-glucosamine = a beta-D-Gal-(1->4)-beta-D-GlcNAc-(1->3)-[beta-D-GlcNAc-(1->6)]-beta-D-Gal-(1->4)-N-acetyl-beta-D-GlcNAc derivative + UDP + H(+); 3-O-[N-acetyl-beta-D-glucosaminyl-(1->3)-N-acetyl-alpha-D-galactosaminyl]-L-seryl-[protein] + UDP-N-acetyl-alpha-D-glucosamine = 3-O-[N-acetyl-beta-D-glucosaminyl-(1->3)-[N-acetyl-beta-D-glucosaminyl-(1->6)]-N-acetyl-alpha-D-galactosaminyl]-L-seryl-[protein] + UDP + H(+); a 3-O-[N-acetyl-beta-D-glucosaminyl-(1->3)-N-acetyl-alpha-D-galactosaminyl]-L-threonyl-[protein] + UDP-N-acetyl-alpha-D-glucosamine = 3-O-[N-acetyl-beta-D-glucosaminyl-(1->3)-[N-acetyl-beta-D-glucosaminyl-(1->6)]-N-acetyl-alpha-D-galactosaminyl]-L-threonyl-[protein] + UDP + H(+)
- Alpha-(1,3)-fucosyltransferase 7 (EC 2.4.1.-), 4 proteins: an N-acetyl-alpha-neuraminyl-(2->3)-beta-D-galactosyl-(1->4)-N-acetyl-beta-D-glucosaminyl derivative + GDP-beta-L-fucose = an alpha-Neu5Ac-(2->3)-beta-D-Gal-(1->4)-[alpha-L-Fuc-(1->3)]-beta-D-GlcNAc derivative + GDP + H(+); a neolactoside IV(3)-alpha-NeuAc-nLc4Cer + GDP-beta-L-fucose = a neolactoside IV(3)-alpha-NeuNAc,III(3)-alpha-Fuc-nLc4Cer + GDP + H(+); a neolactoside VI(3)-alpha-NeuNAc-nLc6Cer + GDP-beta-L-fucose = a neolactoside VI(3)-alpha-NeuAc,V(3)-alphaFuc-nLc6Cer + GDP + H(+); an alpha-Neu5Ac-(2->3)-beta-D-Gal-(1->4)-beta-D-GlcNAc-(1->3)-beta-D-Gal-(1->4)-[alpha-L-Fuc-(1->3)]-beta-D-GlcNAc derivative + GDP-beta-L-fucose = an alpha-Neu5Ac-(2->3)-beta-D-Gal-(1->4)-[alpha-L-Fuc-(1->3)]-beta-D-GlcNAc-(1->3)-beta-D-Gal-(1->4)-[alpha-L-Fuc-(1->3)]-beta-D-GlcNAc derivative + GDP + H(+); an alpha-Neu5Ac-(2->3)-beta-D-Gal-(1->4)-beta-D-GlcNAc6S derivative + GDP-beta-L-fucose = an alpha-Neu5Ac-(2->3)-beta-D-Gal-(1->4)-[alpha-L-Fuc-(1->3)]-beta-D-GlcNAc6S derivative + GDP + H(+); alpha-Neu5Ac-(2->3)-beta-D-Gal-(1->4)-beta-D-GlcNAc-(1->3)-beta-D-Gal-(1->4)-D-Glc + GDP-beta-L-fucose = alpha-Neu5Ac-(2->3)-beta-D-Gal-(1->4)-[alpha-L-Fuc-(1->3)]-beta-D-GlcNAc-(1->3)-beta-D-Gal-(1->4)-D-Glc + GDP + H(+); alpha-Neu5Ac-(2->3)-beta-D-Gal-(1->4)-beta-D-GlcNAc-(1->3)-beta-D-Gal-(1->4)-[alpha-L-Fuc-(1->3)]-beta-D-GlcNAc-(1->3)-beta-D-Gal-(1->4)-beta-D-GlcNAc + GDP-beta-L-fucose = alpha-Neu5Ac-(2->3)-beta-D-Gal-(1->4)-[alpha-L-Fuc-(1->3)]-beta-D-GlcNAc-(1->3)-beta-D-Gal-(1->4)-[alpha-L-Fuc-(1->3)]-beta-D-GlcNAc-(1->3)-beta-D-Gal-(1->4)-beta-D-GlcNAc + GDP + H(+); alpha-Neu5Ac-(2->3)-beta-D-Gal-(1->4)-beta-D-GlcNAc-(1->3)-beta-D-Gal-(1->4)-beta-D-GlcNAc-(1->3)-beta-D-Gal-(1->4)-beta-D-GlcNAc + GDP-beta-L-fucose = alpha-Neu5Ac-(2->3)-beta-D-Gal-(1->4)-[alpha-L-Fuc-(1->3)]-beta-D-GlcNAc-(1->3)-beta-D-Gal-(1->4)-beta-D-GlcNAc-(1->3)-beta-D-Gal-(1->4)-beta-D-GlcNAc + GDP + H(+)
- Beta-galactoside alpha-2,6-sialyltransferase 1 (EC 2.4.3.1), 4 proteins: a beta-D-galactoside + CMP-N-acetyl-beta-neuraminate = an N-acetyl-alpha-neuraminyl-(2->6)-beta-D-galactosyl derivative + CMP + H(+); an N(4)-{beta-D-Gal-(1->4)-beta-D-GlcNAc-(1->2)-alpha-D-Man-(1->3)-[beta-D-Gal-(1->4)-beta-D-GlcNAc-(1->2)-alpha-D-Man-(1->6)]-beta-D-Man-(1->4)-beta-D-GlcNAc-(1->4)-[alpha-L-Fuc-(1->6)]-beta-D-GlcNAc}-L-asparaginyl-[protein] + CMP-N-acetyl-beta-neuraminate = an N(4)-{alpha-Neu5Ac-(2->6)-beta-D-Gal-(1->4)-beta-D-GlcNAc-(1->2)-alpha-D-Man-(1->3)-[beta-D-Gal-(1->4)-beta-D-GlcNAc-(1->2)-alpha-D-Man-(1->6)]-beta-D-Man-(1->4)-beta-D-GlcNAc-(1->4)-[alpha-L-Fuc-(1->6)]-beta-D-GlcNAc}-L-asparaginyl-[protein] + CMP + H(+); an N(4)-{alpha-Neu5Ac-(2->6)-beta-D-Gal-(1->4)-beta-D-GlcNAc-(1->2)-alpha-D-Man-(1->3)-[beta-D-Gal-(1->4)-beta-D-GlcNAc-(1->2)-alpha-D-Man-(1->6)]-beta-D-Man-(1->4)-beta-D-GlcNAc-(1->4)-[alpha-L-Fuc-(1->6)]-beta-D-GlcNAc}-L-asparaginyl-[protein] + CMP-N-acetyl-beta-neuraminate = an N(4)-{alpha-Neu5Ac-(2->6)-beta-D-Gal-(1->4)-beta-D-GlcNAc-(1->2)-alpha-D-Man-(1->3)-[alpha-Neu5Ac-(2->6)-beta-D-Gal-(1->4)-beta-D-GlcNAc-(1->2)-alpha-D-Man-(1->6)]-beta-D-Man-(1->4)-beta-D-GlcNAc-(1->4)-[alpha-L-Fuc-(1->6)]-beta-D-GlcNAc}-L-asparaginyl-[protein] + CMP + H(+); an N(4)-{beta-D-GlcNAc-(1->2)-alpha-D-Man-(1->3)-[beta-D-Gal-(1->4)-beta-D-GlcNAc-(1->2)-alpha-D-Man-(1->6)]-beta-D-Man-(1->4)-beta-D-GlcNAc-(1->4)-[alpha-L-Fuc-(1->6)]-beta-D-GlcNAc}-L-asparaginyl-[protein] + CMP-N-acetyl-beta-neuraminate = an N(4)-{beta-D-GlcNAc-(1->2)-alpha-D-Man-(1->3)-[alpha-Neu5Ac-(2->6)-beta-D-Gal-(1->4)-beta-D-GlcNAc-(1->2)-alpha-D-Man-(1->6)]-beta-D-Man-(1->4)-beta-D-GlcNAc-(1->4)-[alpha-L-Fuc-(1->6)]-beta-D-GlcNAc}-L-asparaginyl-[protein] + CMP + H(+); an N(4)-{beta-D-Gal-(1->4)-beta-D-GlcNAc-(1->2)-alpha-D-Man-(1->3)-[beta-D-Gal-(1->4)-beta-D-GlcNAc-(1->2)-alpha-D-Man-(1->6)]-beta-D-Man-(1->4)-beta-D-GlcNAc-(1->4)-beta-D-GlcNAc}-L-asparaginyl-[protein] + CMP-N-acetyl-beta-neuraminate = an N(4)-{alpha-Neu5Ac-(2->6)-beta-D-Gal-(1->4)-beta-D-GlcNAc-(1->2)-alpha-D-Man-(1->3)-[beta-D-Gal-(1->4)-beta-D-GlcNAc-(1->2)-alpha-D-Man-(1->6)]-beta-D-Man-(1->4)-beta-D-GlcNAc-(1->4)-beta-D-GlcNAc}-L-asparaginyl-[protein] + CMP + H(+); an N(4)-{alpha-Neu5Ac-(2->6)-beta-D-Gal-(1->4)-beta-D-GlcNAc-(1->2)-alpha-D-Man-(1->3)-[beta-D-Gal-(1->4)-beta-D-GlcNAc-(1->2)-alpha-D-Man-(1->6)]-beta-D-Man-(1->4)-beta-D-GlcNAc-(1->4)-beta-D-GlcNAc}-L-asparaginyl-[protein] + CMP-N-acetyl-beta-neuraminate = an N(4)-{alpha-Neu5Ac-(2->6)-beta-D-Gal-(1->4)-beta-D-GlcNAc-(1->2)-alpha-D-Man-(1->3)-[alpha-Neu5Ac-(2->6)-beta-D-Gal-(1->4)-beta-D-GlcNAc-(1->2)-alpha-D-Man-(1->6)]-beta-D-Man-(1->4)-beta-D-GlcNAc-(1->4)-beta-D-GlcNAc}-L-asparaginyl-[protein] + CMP + H(+); an N(4)-{beta-D-GlcNAc-(1->2)-alpha-D-Man-(1->3)-[beta-D-GlcNAc-(1->4)]-[beta-D-Gal-(1->4)-beta-D-GlcNAc-(1->2)-alpha-D-Man-(1->6)]-beta-D-Man-(1->4)-beta-D-GlcNAc-(1->4)-[alpha-L-Fuc-(1->6)]-beta-D-GlcNAc}-L-asparaginyl-[protein] + CMP-N-acetyl-beta-neuraminate = an N(4)-{beta-D-GlcNAc-(1->2)-alpha-D-Man-(1->3)-[beta-D-GlcNAc-(1->4)]-[alpha-Neu5Ac-(2->6)-beta-D-Gal-(1->4)-beta-D-GlcNAc-(1->2)-alpha-D-Man-(1->6)]-beta-D-Man-(1->4)-beta-D-GlcNAc-(1->4)-[alpha-L-Fuc-(1->6)]-beta-D-GlcNAc}-L-asparaginyl-[protein] + CMP + H(+); an N(4)-{beta-D-Gal-(1->4)-beta-D-GlcNAc-(1->2)-alpha-D-Man-(1->3)-[beta-D-GlcNAc-(1->4)]-[beta-D-Gal-(1->4)-beta-D-GlcNAc-(1->2)-alpha-D-Man-(1->6)]-beta-D-Man-(1->4)-beta-D-GlcNAc-(1->4)-[alpha-L-Fuc-(1->6)]-beta-D-GlcNAc}-L-asparaginyl-[protein] + CMP-N-acetyl-beta-neuraminate = an N(4)-{alpha-Neu5Ac-(2->6)-beta-D-Gal-(1->4)-beta-D-GlcNAc-(1->2)-alpha-D-Man-(1->3)-[beta-D-GlcNAc-(1->4)]-[beta-D-Gal-(1->4)-beta-D-GlcNAc-(1->2)-alpha-D-Man-(1->6)]-beta-D-Man-(1->4)-beta-D-GlcNAc-(1->4)-[alpha-L-Fuc-(1->6)]-beta-D-GlcNAc}-L-asparaginyl-[protein] + CMP + H(+); an N(4)-{beta-D-Gal-(1->4)-beta-D-GlcNAc-(1->2)-alpha-D-Man-(1->3)-[beta-D-GlcNAc-(1->4)]-[alpha-Neu5Ac-(2->3)-beta-D-Gal-(1->4)-beta-D-GlcNAc-(1->2)-alpha-D-Man-(1->6)]-beta-D-Man-(1->4)-beta-D-GlcNAc-(1->4)-[alpha-L-Fuc-(1->6)]-beta-D-GlcNAc}-L-asparaginyl-[protein] + CMP-N-acetyl-beta-neuraminate = an N(4)-{alpha-Neu5Ac-(2->6)-beta-D-Gal-(1->4)-beta-D-GlcNAc-(1->2)-alpha-D-Man-(1->3)-[beta-D-GlcNAc-(1->4)]-[alpha-Neu5Ac-(2->3)-beta-D-Gal-(1->4)-beta-D-GlcNAc-(1->2)-alpha-D-Man-(1->6)]-beta-D-Man-(1->4)-beta-D-GlcNAc-(1->4)-[alpha-L-Fuc-(1->6)]-beta-D-GlcNAc}-L-asparaginyl-[protein] + CMP + H(+); an N(4)-{alpha-Neu5Ac-(2->6)-beta-D-Gal-(1->4)-beta-D-GlcNAc-(1->2)-alpha-D-Man-(1->3)-[beta-D-GlcNAc-(1->4)]-[beta-D-Gal-(1->4)-beta-D-GlcNAc-(1->2)-alpha-D-Man-(1->6)]-beta-D-Man-(1->4)-beta-D-GlcNAc-(1->4)-[alpha-L-Fuc-(1->6)]-beta-D-GlcNAc}-L-asparaginyl-[protein] + CMP-N-acetyl-beta-neuraminate = an N(4)-{alpha-Neu5Ac-(2->6)-beta-D-Gal-(1->4)-beta-D-GlcNAc-(1->2)-alpha-D-Man-(1->3)-[beta-D-GlcNAc-(1->4)]-[alpha-Neu5Ac-(2->6)-beta-D-Gal-(1->4)-beta-D-GlcNAc-(1->2)-alpha-D-Man-(1->6)]-beta-D-Man-(1->4)-beta-D-GlcNAc-(1->4)-[alpha-L-Fuc-(1->6)]-beta-D-GlcNAc}-L-asparaginyl-[protein] + CMP + H(+)
- CMP-N-acetylneuraminate-beta-galactosamide-alpha-2,3-sialyltransferase 4 (EC 2.4.3.2, 2.4.3.4, 2.4.3.6), 4 proteins: a beta-D-galactosyl-(1->3)-N-acetyl-beta-D-galactosaminyl derivative + CMP-N-acetyl-beta-neuraminate = an N-acetyl-alpha-neuraminyl-(2->3)-beta-D-galactosyl-(1->3)-N-acetyl-beta-D-galactosaminyl derivative + CMP + H(+); a beta-D-galactosyl-(1->3)-N-acetyl-alpha-D-galactosaminyl derivative + CMP-N-acetyl-beta-neuraminate = an N-acetyl-alpha-neuraminyl-(2->3)-beta-D-galactosyl-(1->3)-N-acetyl-alpha-D-galactosaminyl derivative + CMP + H(+); a beta-D-galactosyl-(1->4)-N-acetyl-beta-D-glucosaminyl derivative + CMP-N-acetyl-beta-neuraminate = an N-acetyl-alpha-neuraminyl-(2->3)-beta-D-galactosyl-(1->4)-N-acetyl-beta-D-glucosaminyl derivative + CMP + H(+); a ganglioside GM1 (d18:1(4E)) + CMP-N-acetyl-beta-neuraminate = a ganglioside GD1a (d18:1(4E)) + CMP + H(+); a ganglioside GA1 (d18:1(4E)) + CMP-N-acetyl-beta-neuraminate = a ganglioside GM1b (d18:1(4E)) + CMP + H(+); a ganglioside GT1c (d18:1(4E)) + CMP-N-acetyl-beta-neuraminate = a ganglioside GQ1c (d18:1(4E)) + CMP + H(+); a neolactoside nLc4Cer + CMP-N-acetyl-beta-neuraminate = a neolactoside IV(3)-alpha-NeuAc-nLc4Cer + CMP + H(+); a neolactoside nLc4Cer(d18:1(4E)) + CMP-N-acetyl-beta-neuraminate = a neolactoside IV(3)-alpha-NeuAc-nLc4Cer(d18:1(4E)) + CMP + H(+)
